MNXR123226: RXN0-5234.c

Reaction: 2-amino-3-hydroxybutanoic acid (MNXM14187) = glycine (MNXM29) + acetaldehyde (MNXM75)
Mass and charge balanced.
EC numbers: 4.1.2; 4.1.2.-; 4.1.2.5 (L-threonine aldolase)

The same reaction in each source database:
- MetaCyc RXN0-5234: DL-allothreonine => acetaldehyde + glycine
- ModelSEED rxn28676 (RXN0-5234.c): ALLO-THR = Glycine + Acetaldehyde
- ModelSEED rxn28677 (RXN0-5234.m): ALLO-THR = Glycine + Acetaldehyde
